MNXR152759: hexokinase

Reaction: N-acetyl-beta-D-glucosamine 6-phosphate (MNXM1364174) + H(+) (MNXM1) + ADP (MNXM40333) = ATP (MNXM3) + aldehydo-N-acetyl-D-glucosamine (MNXM728393)
Mass and charge balanced.
EC numbers: 2.7.1.1 (hexokinase); 2.7.1.2 (glucokinase); 2.7.1.59 (N-acetylglucosamine kinase)

The same reaction in each source database:
- SABIO-RK 1435: ATP + N-Acetyl-D-glucosamine = ADP + N-Acetyl-D-glucosamine 6-phosphate
